EC 3.1.1.3: triacylglycerol lipase

Other names: lipase; tributyrase; triglyceride lipase
Class: Hydrolases (EC 3.-.-.-) > Acting on ester bonds (EC 3.1.-.-) > Carboxylic ester hydrolases (EC 3.1.1.-)
Reaction catalysed:
- a triacylglycerol + H2O = a diacylglycerol + a fatty acid + H(+)
Rhea reactions: a triacylglycerol + H2O = a diacylglycerol + a fatty acid + H(+) (RHEA:12044)
Comments:
- The enzyme is found in diverse organisms including animals, plants, fungi, and bacteria.
- It hydrolyzes triglycerides into diglycerides and subsequently into monoglycerides and free fatty acids.
- The enzyme is highly soluble in water and acts at the surface of oil droplets.
- Access to the active site is controlled by the opening of a lid, which, when closed, hides the hydrophobic surface that surrounds the active site.
- The lid opens when the enzyme contacts an oil-water interface (interfacial activation).
- The pancreatic enzyme requires a protein cofactor, namely colipase, to counteract the inhibitory effects of bile salts.
Cofactors recorded on its proteins: Ca(2+) (12)
Pathways recorded on its proteins:
- Glycerolipid metabolism; triacylglycerol degradation (13)
- Glycolipid metabolism (7)
- Phospholipid metabolism (2)
- Glycerolipid metabolism (2)
- Lipid metabolism; glycerolipid metabolism (1)

Swiss-Prot proteins (201 in 95 organisms):
- Aeromonas hydrophila: lip (P40600)
- Amycolatopsis mediterranei (strain S699) (Nocardia mediterranei): cut1 (P0DX29)
- Arabidopsis thaliana (Mouse-ear cress): LIP1 (Q71DJ5), LIP2 (Q67ZU1), SDP1L (Q9M1I6), SDP1 (Q9LZA6)
- Aspergillus clavatus (strain ATCC 1007 / CBS 513.65 / DSM 816 / NCTC 3887 / NRRL 1 / QM 1276 / 107): atg15 (A1C6D6)
- Aspergillus fischeri (strain ATCC 1020 / DSM 3700 / CBS 544.65 / FGSC A1164 / JCM 1740 / NRRL 181 / WB 181) (Neosartorya fischeri): atg15 (A1DH10)
- Aspergillus fumigatus (strain ATCC MYA-4609 / CBS 101355 / FGSC A1100 / Af293) (Neosartorya fumigata): atg15 (Q4X180)
- Aspergillus nidulans (strain FGSC A4 / ATCC 38163 / CBS 112.46 / NRRL 194 / M139) (Emericella nidulans): atg15 (Q5B0L1)
- Aspergillus niger (strain ATCC MYA-4892 / CBS 513.88 / FGSC A1513): atg15 (A2QGD9)
- Aspergillus terreus (strain NIH 2624 / FGSC A1156): atg15 (Q0CXU6)
- Bacillus sp: Q5U780
- Bacillus subtilis (strain 168): estA (P37957), estB (Q79F14)
- Bos taurus (Bovine): CEL (P30122), LIPC (Q3SZ79), LIPF (Q29458), PNLIPRP2 (A5PK46), PNPLA2 (Q2KI18)
- Burkholderia cepacia (Pseudomonas cepacia): P29605, lip (P22088)
- Burkholderia plantarii: lip (P0DUB8)
- Caenorhabditis elegans: lipl-4 (Q94252), atgl-1 (Q11186)
- Candida albicans (strain SC5314 / ATCC MYA-2876) (Yeast): ATG15 (Q5A4N0), LIP10 (Q9P4E5), LIP1 (O94091), LIP2 (Q9P8W5), LIP3 (Q9P8W2), LIP4 (Q9P8W1), LIP5 (Q9P8W0), LIP6 (Q9P4E8), LIP7 (Q9P4E7), LIP8 (Q9P8V9), LIP9 (Q9P4E6)
- Candida glabrata (strain ATCC 2001 / BCRC 20586 / JCM 3761 / NBRC 0622 / NRRL Y-65 / CBS 138) (Yeast) (Nakaseomyces glabratus): ATG15 (Q6FPI6)
- Canis lupus familiaris (Dog) (Canis familiaris): LIPF (P80035)
- Cavia porcellus (Guinea pig): PNLIP (P50903), PNLIPRP2 (P81139), PLB1 (O70320)
- Chaetomium globosum (strain ATCC 6205 / CBS 148.51 / DSM 1962 / NBRC 6347 / NRRL 1970) (Soil fungus): atg15 (Q2H6M8)
- Coccidioides immitis (strain RS) (Valley fever fungus): ATG15 (Q1DZE0)
- Crotalus adamanteus (Eastern diamondback rattlesnake): J3RZ81
- Cryptococcus deneoformans (strain B-3501A) (Cryptococcus neoformans var. neoformans serotype D): ATG15 (P0CO61)
- Cryptococcus deneoformans (strain JEC21 / ATCC MYA-565) (Cryptococcus neoformans var. neoformans serotype D): ATG15 (P0CO60)
- Debaryomyces hansenii (strain ATCC 36239 / CBS 767 / BCRC 21394 / JCM 1990 / NBRC 0083 / IGC 2968) (Yeast) (Torulaspora hansenii): ATG15 (Q6BLM0)
- Diutina rugosa (Yeast) (Candida rugosa): LIP1 (P20261), LIP2 (P32946), LIP3 (P32947), LIP4 (P32948), LIP5 (P32949)
- Equus caballus (Horse): PNLIP (P29183)
- Eremothecium gossypii (strain ATCC 10895 / CBS 109.51 / FGSC 9923 / NRRL Y-1056) (Yeast) (Ashbya gossypii): ATG15 (Q75EN3)
- Felis catus (Cat) (Felis silvestris catus): PNLIP (P83629)
- Fulvia fulva (Tomato leaf mold) (Passalora fulva): ATG15 (O13444)
- Geotrichum candidum (Oospora lactis) (Dipodascus geotrichum): LIP1 (P17573), LIP2 (P22394)
- Geotrichum fermentans (Yeast) (Dipodascus fermentans): LIP1 (P79066)
- Gibberella zeae (strain ATCC MYA-4620 / CBS 123657 / FGSC 9075 / NRRL 31084 / PH-1) (Wheat head blight fungus) (Fusarium graminearum): ATG15 (I1RFN8), FG01603 (I1RDA9)
- Histoplasma mississippiense (Darling's disease fungus): ATG15 (A6REI4)
- Homo sapiens (Human): CEL (P19835), DDHD2 (O94830), DAGLB (Q8NCG7), LIPC (P11150), LIPF (P07098), LIPG (Q9Y5X9), LIPN (Q5VXI9), PNLIP (P16233), PNLIPRP2 (P54317), PNLIPRP3 (Q17RR3), PLB1 (Q6P1J6), PNPLA2 (Q96AD5), PNPLA3 (Q9NST1), PNPLA4 (P41247), PNPLA5 (Q7Z6Z6)
- Ictidomys tridecemlineatus (Thirteen-lined ground squirrel) (Spermophilus tridecemlineatus): PNLIP (O88354)
- Kluyveromyces lactis (strain ATCC 8585 / CBS 2359 / DSM 70799 / NBRC 1267 / NRRL Y-1140 / WM37) (Yeast) (Candida sphaerica): ATG15 (Q6CU02)
- Lodderomyces elongisporus (strain ATCC 11503 / CBS 2605 / JCM 1781 / NBRC 1676 / NRRL YB-4239) (Yeast) (Saccharomyces elongisporus): ATG15 (A5E567)
- Malassezia furfur (Pityriasis versicolor infection agent) (Pityrosporum furfur): LIP1 (Q2VG90), LIP2 (E1CJK0), LIP3 (E1CJK1), LIP4 (E1CJK2), LIP5 (D9N4H3), LIP6 (D9N4H4)
- Malassezia globosa (strain ATCC MYA-4612 / CBS 7966) (Dandruff-associated fungus): LIP2 (A8QCW4), LIP3 (A8QDF0), LIP4 (A8PX35), LIP5 (A8QCV7), LIP6 (A8Q9M3), LIP7 (A8QCV4)
- Malassezia restricta (Seborrheic dermatitis infection agent): LIP3 (A0A8R9YZM7), LIP5 (A0A8R9YVA6)
- Malassezia restricta (strain ATCC 96810 / NBRC 103918 / CBS 7877) (Seborrheic dermatitis infection agent): LIP3 (A0A0K0VEZ4), LIP5 (A0A3G2S5J6)
- Meyerozyma guilliermondii (strain ATCC 6260 / CBS 566 / DSM 6381 / JCM 1539 / NBRC 10279 / NRRL Y-324) (Yeast) (Candida guilliermondii): ATG15 (A5DC90)
- Moesziomyces antarcticus (Yeast) (Pseudozyma antarctica): P41365
- Moesziomyces aphidis (Pseudozyma aphidis): PaG_04054 (W3VKA4)
- Monodelphis domestica (Gray short-tailed opossum): PLB1 (Q06HQ7)
- Moraxella sp. (strain TA144): lip1 (P19833), lip2 (P24484), lip3 (P24640)
- Mus musculus (Mouse): Cel (Q64285), Ddhd2 (Q80Y98), Daglb (Q91WC9), Lipc (P27656), Lipf (Q9CPP7), Lipg (Q9WVG5), Lipn (Q3U4B4), Pnlip (Q6P8U6), Pnliprp2 (P17892), Plb1 (Q3TTY0), Pnpla2 (Q8BJ56), Pnpla3 (Q91WW7), Pnpla5 (Q32LZ8)
- Mycobacterium tuberculosis (strain ATCC 25618 / H37Rv): lipY (I6Y2J4)
- Mycosarcoma maydis (Corn smut fungus) (Ustilago maydis): ATG15 (Q4PHZ2)
- Myocastor coypus (Coypu) (Mus coypus): PNLIP (Q64425), PNLIPRP2 (Q64424)
- Neurospora crassa (strain ATCC 24698 / 74-OR23-1A / CBS 708.71 / DSM 1257 / FGSC 987): atg15 (Q7RYY1)
- Oryctolagus cuniculus (Rabbit): LIPC (O46559), PNLIP (Q02157), PLB1 (Q05017)
- Parastagonospora nodorum (strain SN15 / ATCC MYA-4574 / FGSC 10173) (Glume blotch fungus) (Phaeosphaeria nodorum): ATG15-1 (Q0V1P1)
- Penicillium cyclopium: Q9P451
- Penicillium rubens (strain ATCC 28089 / DSM 1075 / NRRL 1951 / Wisconsin 54-1255) (Penicillium chrysogenum): atg15 (A7KAM5)
- Photorhabdus luminescens (Xenorhabdus luminescens): lip-1 (P40601)
- Pichia angusta (Yeast) (Hansenula polymorpha): ATG15 (A7KAJ9)
- Pseudarthrobacter phenanthrenivorans (Arthrobacter phenanthrenivorans): lip (P0DUB9)
- Pseudomonas aeruginosa (strain ATCC 15692 / DSM 22644 / CIP 104116 / JCM 14847 / LMG 12228 / 1C / PRS 101 / PAO1): lip (P26876)
- Pseudomonas fluorescens: P26504, P41773
- Pseudomonas fragi: lips (P08658)
- Pseudomonas sp. (strain 109): lipL (P26877)
- Pseudomonas sp. (strain KWI-56): lip (P25275)
- Psychrobacter immobilis: lip1 (Q02104)
- Rattus norvegicus (Rat): Cel (P07882), Daglb (P0C1S9), Lipc (P07867), Lipf (P04634), Lipg (Q8VBX1), Pnlip (P27657), Pnliprp2 (P54318), Plb1 (O54728), Pnpla2 (P0C548)
- Rhizomucor miehei: P19515
- Rhizopus niveus: P61871
- Rhizopus oryzae (Mucormycosis agent) (Rhizopus arrhizus var. delemar): P61872
- Ricinus communis (Castor bean): OBL1 (Q5VKJ7)
- Saccharomyces cerevisiae (strain ATCC 204508 / S288c) (Baker's yeast): ATG15 (P25641), AYR1 (P40471), LDH1 (P38139), LIH1 (P47145), TGL2 (P54857), TGL3 (P40308), TGL4 (P36165), TGL5 (Q12043), YPR147C (Q06522)
- Saccharomyces cerevisiae (strain YJM789) (Baker's yeast): ATG15 (A6ZTP2)
- Scheffersomyces stipitis (strain ATCC 58785 / CBS 6054 / NBRC 10063 / NRRL Y-11545) (Yeast) (Pichia stipitis): ATG15 (A3LV34)
- Schizosaccharomyces pombe (strain 972 / ATCC 24843) (Fission yeast): atg15 (O13934), ayr1 (Q09851), ptl1 (Q9Y7P3), ptl2 (O14115), ptl3 (Q9Y827)
- Sodiomyces alcalophilus (Acremonium alcalophilum): lipA (P0CT91)
- Staphylococcus aureus: lip2 (P10335)
- Staphylococcus aureus (strain COL): lip1 (Q5HCM7), lip2 (Q5HJ48)
- Staphylococcus aureus (strain MRSA252): lip1 (Q6GDD3), lip2 (Q6GJZ6)
- Staphylococcus aureus (strain MSSA476): lip1 (Q6G604), lip2 (Q6GCF1)
- Staphylococcus aureus (strain MW2): lip1 (Q8NUI5), lip2 (Q8NYC2)
- Staphylococcus aureus (strain Mu50 / ATCC 700699): lip1 (P65288), lip2 (Q99WQ6)
- Staphylococcus aureus (strain N315): lip1 (P65289), lip2 (Q7A7P2)
- Staphylococcus aureus (strain NCTC 8325 / PS 47): lipA (Q2FUU5), lip2 (Q2G155)
- Staphylococcus epidermidis: lip (P0C0R3)
- Staphylococcus epidermidis (strain ATCC 12228 / FDA PCI 1200): lip (P0C0R4)
- Staphylococcus epidermidis (strain ATCC 35984 / DSM 28319 / BCRC 17069 / CCUG 31568 / BM 3577 / RP62A): lip (Q5HKP6)
- Staphylococcus hyicus: lip (P04635)
- Streptomyces coelicolor (strain ATCC BAA-471 / A3(2) / M145): SCO1725 (Q9S2A5), SCO7513 (Q93J06)
- Streptomyces rimosus: Q93MW7
- Sus scrofa (Pig): PNLIP (P00591), PNLIPRP2 (D7EZN2)
- Thermomyces lanuginosus (Thermophilic fungus) (Humicola lanuginosa): LIP (O59952)
- Trichophyton mentagrophytes (strain ATCC MYA-4681 / CBS 112371) (Arthroderma benhamiae): ARB_07185 (D4ASH1), ARB_01498 (D4AZ78), ARB_02369 (D4B1N9), ARB_00790 (D4AX63)
- Vanderwaltozyma polyspora (strain ATCC 22028 / DSM 70294 / BCRC 21397 / CBS 2163 / NBRC 10782 / NRRL Y-8283 / UCD 57-17) (Kluyveromyces polysporus): ATG15 (A7TG13)
- Vibrio cholerae serotype O1 (strain ATCC 39315 / El Tor Inaba N16961): hlyC (P15493)
- Yarrowia lipolytica (strain CLIB 122 / E 150) (Yeast) (Candida lipolytica): ATG15 (Q6C2N7), LIP1 (Q99156), LIP3 (Q96VC9)
